Receptor: ACBP6
Organism: Arabidopsis thaliana
Protein name: Acyl-CoA-binding domain-containing protein 6

Ligands in cell-cell communication lists:
- ACBP3 (Acyl-CoA-binding domain-containing protein 3): listed by PlantPhoneDB; from STRING
- CLE3 (CLAVATA3/ESR (CLE)-related protein 3): listed by PlantPhoneDB; from IntAct; from BIOGRID